A pathway in Arabidopsis thaliana.

Steps of the pathway (the order is not curated; it follows the arrows of the diagram):
1. Cd binds PC
2. Cd binds GSH
3. (Cd, GSSG, GSH) stimulates (glycine, GSH, GSH1, glutamate, gamma-EC, cysteine, GSH2)
4. (Cd, GSSG, GSH) stimulates (CCH, ATX1, MSD1, FSD1, CCS, CSD1, CSD2, miR398a, miR398b/c, MnSOD, FeSOD, CuZnSOD)
5. (Cd, GSSG, GSH) stimulates AsA-GSH cycle
6. (miR398a, miR398b/c) -| (CCS, CSD1, CSD2)
7. H2O2 => 2 H2O
8. NADPH => NADP+
9. AsA => MDHA
10. MDHA => AsA
11. MDHA => DHA
12. DHA => AsA
13. GSSG => GSH
14. GSH => GSSG

Also drawn, without a connecting line: glycine; glutamate; cysteine; MSD1; MnSOD; Cd; FSD1; FeSOD; miR398a; CCS; miR398b/c; CSD1; CuZnSOD; CSD2; CCH; ATX1

Gene products (15): CCH, ATX1, APX1, GSH1, GSH2, PCS1, APX2, GR1, MSD1, FSD1, CCS, CSD1, CSD2, MIR398a, MIR398b

Small molecules: glycine, GSH, Cd, glutamate, PC, gamma-EC, cysteine, AsA, MDHA, DHA, GSSG, NADPH, NADP+, H2O2, 2 H2O

Pathway name: Cadmium and glutathione
Organism: Arabidopsis thaliana. WikiPathways WP2579.
Classified as: cellular detoxification pathway

Picture from Research article: "Jozefczak M., E. Keunen, H. Schat, M. Bliek, L.E. Hernández, R. Carleer, T. Remans, S. Bohler, J. Vangronsveld, and A. Cuypers, Differential response of Arabidopsis leaves and roots to cadmium: Glutathione-related chelating capacity vs antioxidant capacity. Plant Physiology and Biochemistry, 2014. 83: p. 1-9."

Caption: Fig. 8. Schematic overview of four studied processes, all activated under Cd stress: GSH biosynthesis, Cd chelation, SOD regulation and the AsA-GSH cycle. There are several indications that the GSH state, including both total GSH content and GSH:GSSG ratio, is involved in the stimulation of these pathways. Data of roots and leaves of Arabidopsis thaliana exposed to 5 or 10 mM CdSO4 for different time periods (2, 24, 48, 72 h) are visualised (significant upregulation, green box; significant downregulation, red box; ANOVA). Data from in-gel activities are presented by and for increased and decreased SOD activity according to visual quantification. Abbreviations: cadmium (Cd), glutathione (GSH), GSH disulfide (GSSG), gglutamylcysteine (g-EC), g-EC synthetase (GSH1), GSH synthetase (GSH2), phytochelatin (PC), PC synthase (PCS1), hydrogen peroxide (H2O2), ascorbate (AsA), AsA peroxidase (APX1, APX2), monodehydroascorbate (MDHA), MDHA reductase (MDHAR), dehydroascorbate (DHA), DHA reductase (DHAR), GSH reductase (GR), nicotinamide adenine dinucleotide phosphate (NADPH, NADPþ), superoxide dismutase (SOD) isoforms: manganese (MSD1, MnSOD), iron (FSD1, FeSOD) and copper/zinc (CSD1, CSD2, CuZnSOD); microRNA398 (miR398a, miR398b/c), copper chaperones (CCH, ATX1, CCS).

kinetics

Diagram labels: GSH biosynthesis; Cd chelation; ...; SOD regulation; transcript level; activity level
References:
- Jozefczak M et al. (2014) Differential response of Arabidopsis leavesand roots to cadmium: glutathione-related chelating capacity vs antioxidant capacity. Plant Physiol Biochem. PMID 25049163